Organism: Prochlorococcus marinus (strain MIT 9303)

Sub-pathway: L-homocysteine from S-adenosyl-L-homocysteine
Step 1 of 1: Adenosylhomocysteinase, gene ahcY (P9303_01751), UniProt A2C620, EC 3.13.2.1
  S-adenosyl-L-homocysteine + H2O = L-homocysteine + adenosine [RHEA:21708]
  Cofactors: NAD(+)
  Location: Cytoplasm
  Evidence for the pathway: by sequence model

Pathway: L-homocysteine biosynthesis (amino-acid biosynthesis) in Prochlorococcus marinus (strain MIT 9303).
